Ortholog: Bcl-2-like protein 13
KEGG ortholog K15485
Symbol: BCL2L13, BCL-RAMBO

Pathways:
* Mitophagy - animal (map04137)
* Legionellosis (map05134)

Genes in model organisms:
* Homo sapiens (human): BCL2L13
* Mus musculus (house mouse): Bcl2l13
* Rattus norvegicus (rat): Bcl2l13
* Danio rerio (zebrafish): bcl2l13

Cross-references:
* GO: 0008656

References:
* Yang YL et al. Expression and prognostic significance of the apoptotic genes BCL2L13, Livin, and CASP8AP2 in childhood acute lymphoblastic leukemia. Leuk Res 34:18-23 (2010) doi:10.1016/j.leukres.2009.07.023
